Organism: Homo sapiens
Source: DisGeNet, disease

Members (2):
- ATP2B3, GJB1

Category: SPINOCEREBELLAR ATAXIA, X-LINKED 1